MNXR110785: R07077

Reaction: 4-Bromo-3,5-cyclohexadiene-1,2-dione = 4-Bromocatechol
Not balanced or not checked.
Compounds:
- 4-Bromo-3,5-cyclohexadiene-1,2-dione (MNXM10173; chebi:34387), C6H3BrO2, charge 0, SMILES O=C1C=CC(Br)=CC1=O
- 4-Bromocatechol (MNXM5540; chebi:34388), C6H5BrO2, charge 0, SMILES OC1=C(O)C=C(Br)C=C1

The same reaction in each source database:
- KEGG R07077: 4-Bromocatechol <=> 4-Bromo-3,5-cyclohexadiene-1,2-dione
- ModelSEED rxn04880 (R07077): 4-Bromocatechol = 2 H+ + 4-Bromo-1,2-benzoquinone
- VMH HMR_7046: 4-Bromocatechol => 2 h + 4-Bromo-3,5-Cyclohexadiene-1,2-Dione
